MNXR184122: reaction in the MetaNetX namespace

Reaction: 4-hydroxy-all-trans-beta-carotene (MNXM148288) + a reduced two electron carrier (MNXM36) + O2 (MNXM735438) = 4,4-dihydroxy-all-trans-beta-carotene (MNXM746260) + Acceptor (MNXM8975) + H2O (WATER)
Not balanced or not checked.
Compounds:
- 4-hydroxy-all-trans-beta-carotene (MNXM148288; chebi:140677), C40H56O, charge 0, SMILES CC1=C(/C=C/C(C)=C/C=C/C(C)=C/C=C/C=C(C)/C=C/C=C(C)/C=C/C2=C(C)C(O)CCC2(C)C)C(C)(C)CCC1
- a reduced two electron carrier (MNXM36; metacycM:Donor-H2), H4*, charge 0, SMILES [H][*]([H])([H])[H]
- O2 (MNXM735438; chebi:15379), O2, charge 0, SMILES O=O
- 4,4-dihydroxy-all-trans-beta-carotene (MNXM746260; chebi:140678), C40H56O2, charge 0, SMILES CC1=C(/C=C/C(C)=C/C=C/C(C)=C/C=C/C=C(C)/C=C/C=C(C)/C=C/C2=C(C)C(O)(O)CCC2(C)C)C(C)(C)CCC1
- Acceptor (MNXM8975; keggC:C00028)
- H2O (WATER; mnx:WATER), H2O, charge 0, SMILES [H]O[H]

The same reaction in each source database:
- MetaCyc RXN-18957: isocryptoxanthin + dioxygen + a reduced two electron carrier => 4,4-dihydroxy-beta,beta-carotene + H2O + an oxidized electron carrier
- MetaCyc RXN-18961: isocryptoxanthin + dioxygen + a reduced two electron carrier = 4,4-dihydroxy-beta,beta-carotene + H2O + an oxidized electron carrier
- ModelSEED rxn41570: O2 + Donor-H2 + 4-hydroxy-beta,beta-carotene = H2O + Acceptor + 4,4-dihydroxy-beta,beta-carotene
